MNXR174252: palmitoyl-(protein) hydrolase

Reaction: hexadecanoate (MNXM108) + General-Protein-Substrates (MNXM733325) = a palmitoylated protein (MNXM20289) + H2O (WATER)
Not balanced or not checked.
EC numbers: 3.1.2.22 (palmitoyl-protein hydrolase)

The same reaction in each source database:
- ModelSEED rxn17812 (palmitoyl-(protein) hydrolase; 3.1.2.22-RXN.c; palmitoyl-protein thioesterase; palmitoyl[protein] hydrolase): H2O + Palmitoyl-proteins = Palmitate + General-Protein-Substrates
